Pathway figure: Sphingosine analog fingolimod (FTY720) increases radiation sensitivity of human breast cancer cells in vitro
Paper: Sphingosine analog fingolimod (FTY720) increases radiation sensitivity of human breast cancer cells in vitro. Giulia Marvaso, et al. Cancer Biol Ther. 2014 Jun 1;15(6):797-805. PMC4049795

Caption: Figure 6. Explanatory cartoon of fingolimod effects on signal transduction pathways. Sphingosine kinase (SphK1) is a key regulator of the dynamic ceramide/sphingosine-1-phosphate (SP1) rheostat balance which is important in the pathological cancerogenesis, progression, metastasis process and resistance to treatments. FTY720 acts as a SphK1 antagonist reducing SP1 levels with perturbation of PI3K/AKT/mTor pathway involved in apoptosis and autophagy of the cancer cells and modulating sensitivity of tumor cells to radiation-induced cell death.
